MNXR181173: alcohol dehydrogenase [NAD(P)+]

Reaction: NADH (MNXM10) + (S)-(-)-citronellal (MNXM6560) = (-)-cis-carveol (MNXM6487) + NAD(+) (MNXM8)
Not balanced or not checked.
Compounds:
- NADH (MNXM10; chebi:57945), C21H27N7O14P2, charge -2, SMILES NC(=O)C1=CN([C@@H]2O[C@H](COP(=O)([O-])OP(=O)([O-])OC[C@H]3O[C@@H](N4C=NC5=C4N=CN=C5N)[C@H](O)[C@@H]3O)[C@@H](O)[C@H]2O)C=CC1
- (S)-(-)-citronellal (MNXM6560; chebi:368), C10H18O, charge 0, SMILES CC(C)=CCC[C@H](C)CC=O
- (-)-cis-carveol (MNXM6487; chebi:227), C10H16O, charge 0, SMILES C=C(C)[C@@H]1CC=C(C)[C@H](O)C1
- NAD(+) (MNXM8; chebi:57540), C21H26N7O14P2, charge -1, SMILES NC(=O)C1=CC=C[N+]([C@@H]2O[C@H](COP(=O)([O-])OP(=O)([O-])OC[C@H]3O[C@@H](N4C=NC5=C4N=CN=C5N)[C@H](O)[C@@H]3O)[C@@H](O)[C@H]2O)=C1
EC numbers: 1.1.1.71 (alcohol dehydrogenase [NAD(P)(+)])

The same reaction in each source database:
- ModelSEED rxn35837 (alcohol dehydrogenase [NAD(P)+]; ALCOHOL-DEHYDROGENASE-NADP+-RXN.c.metaexp.CPD-10050_CPD-7986_NAD_NADH; alcohol dehydrogenase [NAD(P)]; alcohol:NAD(P)+ oxidoreductase; aldehyde reductase (NADPH/NADH); retinal reductase): NAD + 3 H+ + (4R,6R)-cis-Carveol = NADH + (S)-(-)-Citronellal
